Reaction: NADH (MNXM10) + 6,7-Dihydropteridine (MNXM733587) = 5,6,7,8-tetrahydropteridine (MNXM733957) + NAD(+) (MNXM8)
Not balanced or not checked.
Compounds:
- NADH (MNXM10; chebi:57945), C21H27N7O14P2, charge -2, SMILES NC(=O)C1=CN([C@@H]2O[C@H](COP(=O)([O-])OP(=O)([O-])OC[C@H]3O[C@@H](N4C=NC5=C4N=CN=C5N)[C@H](O)[C@@H]3O)[C@@H](O)[C@H]2O)C=CC1
- 6,7-Dihydropteridine (MNXM733587; biggM:dhptdn)
- 5,6,7,8-tetrahydropteridine (MNXM733957; biggM:thptdn)
- NAD(+) (MNXM8; chebi:57540), C21H26N7O14P2, charge -1, SMILES NC(=O)C1=CC=C[N+]([C@@H]2O[C@H](COP(=O)([O-])OP(=O)([O-])OC[C@H]3O[C@@H](N4C=NC5=C4N=CN=C5N)[C@H](O)[C@@H]3O)[C@@H](O)[C@H]2O)=C1

The same reaction in each source database:
- BiGG: Nicotinamide adenine dinucleotide + 5,6,7,8-tetrahydropteridine = 6,7-Dihydropteridine + 3 H+ + Nicotinamide adenine dinucleotide - reduced

Names: Dihydropteridine reductase (NADH); 6,7-dihydropteridine reductase
EC numbers: 1.5.1.34 (6,7-dihydropteridine reductase)
Source identifiers: BiGG DHPTDNRN
MetaNetX MNXR153352
